Organism: Geobacter metallireducens (strain ATCC 53774 / DSM 7210 / GS-15)

Member: Glycerol-3-phosphate dehydrogenase [NAD(P)+], gene gpsA (Gmet_0008), UniProt Q39ZR6, EC 1.1.1.94
  dihydroxyacetone phosphate + NADH + H(+) => sn-glycerol 3-phosphate + NAD(+) [RHEA:11092]
  dihydroxyacetone phosphate + NADPH + H(+) => sn-glycerol 3-phosphate + NADP(+) [RHEA:11096]
  Location: Cytoplasm
  Evidence for the pathway: by sequence model

Pathway: glycerophospholipid metabolism (membrane lipid metabolism) in Geobacter metallireducens (strain ATCC 53774 / DSM 7210 / GS-15).
